LAQ824
organism not stated, Comparative Toxicogenomics Database, MeSH C477361

LAQ824 results in decreased activity of protein:
- KCNH2 (PMID 21650221)

Effects on cell and tissue processes:
- LAQ824 results in decreased histone deacetylase activity (PMID 21650221)
